Protein complexes predicted from mass spectrometry experiments, hu.MAP 3.0, confidence level 3 of 6 (1 is the highest)
Organism: Homo sapiens
Each line gives the genes, then the name.

ACKR3, ATP5PO -> Complex 08080.1
CAPN8, TNF, CAPNS1, CAPN2 -> Complex 08081.1
MAGOHB, PNN, EPB41L1, VANGL2 -> Complex 08082.1
SGCE, AGR2, MMP16, HGFAC, PRTG, FAM171B, RNF111, NRSN1, CHST11, BET1L, ZNRF3 -> Complex 08083.1
ITGA8, PTPRK -> Complex 08084.1
MGAT1, TOR1AIP1 -> Complex 08085.1
SCRIB, PHLPP2, DNAAF11 -> Complex 08086.1
CLK3, FIP1L1, SRSF8, MKRN1 -> Complex 08087.1
TPM3, TPM1, CROCC -> Complex 08088.1
MTX2, IMMT, SLC2A8, SAMM50 -> Complex 08089.1
TMPRSS11A, CHMP4C, CYRIA, CYRIB, DNAJC17 -> Complex 08090.1
ZNF536, ZEB2, CTBP1, LCORL -> Complex 08091.1
PIK3CD, PIK3R2, PIK3R1, PIK3CB, PIK3R3, IRS2 -> Complex 08092.1
GYG2, STBD1, PPP1R3D, PYGL, PYGB, PYGM, AGL, GYS2, PPP1R3F, PPP1R3B, NANOS1, PPP1R3C -> Complex 08093.1
TUBA1B, TUBA1C -> Complex 08094.1
TUBA4A, NFXL1, TCP11L2 -> Complex 08095.1
YLPM1, RBM6, RBM3, KHDRBS1, ZNF638, RBM12B, DDX17, NCOA5, KLF13 -> Complex 08096.1
SYT1, VLDLR -> Complex 08097.1
FAM171A2, SDC3, EFNB2, EPHB3, DIP2A, RADIL, DIP2B -> Complex 08098.1
ZACN, EDEM1 -> Complex 08099.1
ESYT2, CDKAL1, TNPO1 -> Complex 08100.1
TTI1, CCDC42 -> Complex 08101.1
CYP26A1, KCNS3, KCNQ5, SUCO -> Complex 08102.1
LGALS8, ADCY6, CSF3, ITGA2, PTPRG, ITGA3, FLT4, ITGA1, PTPRJ, ALCAM, NECTIN1, SIGIRR, EMB, CSPG4, SDK1, KIAA0319L, C1orf159, PTGFRN, MRC2, LNPEP, HEG1, PROCR, ENPP4 -> Complex 08103.1
TNFRSF1B, SP2, GEN1, CAMSAP1, NKD2, SECISBP2, ENKD1, ZFP64, FAIM -> Complex 08104.1
MKRN3, PABPC1L, APOBEC3F, PUM2, LARP4B, PAIP2, MKRN2, PAIP1, MKRN1 -> Complex 08105.1
SLC25A5, SSR4, CHPT1 -> Complex 08106.1
ZNF185, IL12RB1, TUBB1 -> Complex 08107.1
ZBTB5, DCLK1, DCX, NMNAT3, PLIN2 -> Complex 08108.1
RFPL4A, FAM90A26, BRD4, FAM90A1 -> Complex 08109.1
TULP1, TULP3, GNL1, TUB, LYSMD1 -> Complex 08110.1
KIF1C, SARNP, THOC5, THOC7, ALKBH5, CCDC9B, C19orf47, THOC1, RBM27 -> Complex 08111.1
LAMB1, LAMC1, NTF3, KCTD18, METTL5 -> Complex 08112.1
BATF3, ZNF451 -> Complex 08113.1
EPHA1, LRBA, ESPNL, USP34, DYNC2H1, DYNC2LI1, SMG1, SMG9, WDR13, RELCH -> Complex 08114.1
RAB3D, FADS2, AGR2, C1QC, PI3, CSRP1, RAB38, NSDHL, PM20D1, DHRS1, NIBAN2, PLIN2, SH2D3A, PINK1, SLC6A14 -> Complex 08115.1
MSL1, MSL3, MSL2 -> Complex 08116.1
REV3L, POLD1, POLD2, POLD4 -> Complex 08117.1
CACNA1H, PIGW, JAGN1, TMEM175, B3GNT4, TTYH1, ANO10, CCDC167, ATP11B, DAGLA -> Complex 08118.1
SLC31A2, SLC1A1, SLC1A4, APOOL, SLC25A21, SEC61A2, COA3, NUMBL -> Complex 08119.1
